Pathway figure: miRNA-mediated regulation of the BCSCs via targeting the BMI-1 signaling pathway
Paper: MicroRNA regulation of cancer stem cells in the pathogenesis of breast cancer. Tong Niu, et al. Cancer Cell Int. 2021;21:31. PMC7792222, F5
Possible Homo sapiens genes, matched automatically to the figure's text: BMI1, RING1, PDK1, CDK4, MDM2

Caption: miRNA-mediated regulation of the BCSCs via targeting the BMI-1 signaling pathway. a To support self-renewal of stem cells by BMI-1 (a component of PRC1), PRC1 suppresses the expression of the Ink4a locus that encodes the p16Ink4a and the p19Arf genes by trimethylation of H3-K27 (H3K27me3) and ubiquitination of H2A-K119 (H2AK119Ub). The chromodomain of CBX binds to H3K27me3 and RING1 deposits monoubiquitin on H2AK119. b p16Ink4a inhibits the phosphorylation of RB by the cyclin D/Cdk4/6 complex and E2F-dependent transcription of RB that finally inhibit cell cycle progression. p19Arf causes high levels of p53 via preventing MDM2-mediated p53 degradation, which represses cell cycle progression and promotes apoptosis. The immediate targets of miRNAs are marked
